Mitochondrial pathway: Glycerol phosphate shuttle
Species: Mus musculus
Database: MitoCarta3.0 (Rath et al. 2021, PMID:33174596)
Parent terms: is a Carbohydrate metabolism

Members (1):
- Gpd2 (glycerol phosphate dehydrogenase 2, mitochondrial): (inner membrane)
